L-methionine biosynthesis via de novo pathway in Pseudomonas putida (strain GB-1)

Class: Amino-acid biosynthesis

Sub-pathway: O-succinyl-L-homoserine from L-homoserine
Step 1 of 1: Homoserine O-succinyltransferase, gene metXS (PputGB1_5147), UniProt B0KN51, EC 2.3.1.46
  L-homoserine + succinyl-CoA = O-succinyl-L-homoserine + CoA [RHEA:22008]
  Location: Cytoplasm
  Evidence for the pathway: by sequence model
